Organism: Caldicellulosiruptor bescii (strain ATCC BAA-1888 / DSM 6725 / KCTC 15123 / Z-1320) (Anaerocellum thermophilum)

Sub-pathway: 5-amino-1-(5-phospho-D-ribosyl)imidazole from N(2)-formyl-N(1)-(5-phospho-D-ribosyl)glycinamide
Step 2 of 2: Phosphoribosylformylglycinamidine cyclo-ligase, gene purM (Athe_1447), UniProt B9MS91, EC 6.3.3.1
  2-formamido-N(1)-(5-O-phospho-beta-D-ribosyl)acetamidine + ATP = 5-amino-1-(5-phospho-beta-D-ribosyl)imidazole + ADP + phosphate + H(+) [RHEA:23032]
  Location: Cytoplasm
  Evidence for the pathway: by sequence model

Sub-pathway: 5-formamido-1-(5-phospho-D-ribosyl)imidazole-4-carboxamide from 5-amino-1-(5-phospho-D-ribosyl)imidazole-4-carboxamide (10-formyl THF route)
Step 1 of 1: Bifunctional purine biosynthesis protein PurH, gene purH (Athe_1445), UniProt B9MS89, EC 2.1.2.3, 3.5.4.10
  (6R)-10-formyltetrahydrofolate + 5-amino-1-(5-phospho-beta-D-ribosyl)imidazole-4-carboxamide = 5-formamido-1-(5-phospho-D-ribosyl)imidazole-4-carboxamide + (6S)-5,6,7,8-tetrahydrofolate [RHEA:22192]
  IMP + H2O = 5-formamido-1-(5-phospho-D-ribosyl)imidazole-4-carboxamide [RHEA:18445]
  Evidence for the pathway: by sequence model

Sub-pathway: IMP from 5-formamido-1-(5-phospho-D-ribosyl)imidazole-4-carboxamide
Step 1 of 1: Bifunctional purine biosynthesis protein PurH, gene purH (Athe_1445), UniProt B9MS89, EC 2.1.2.3, 3.5.4.10
  (6R)-10-formyltetrahydrofolate + 5-amino-1-(5-phospho-beta-D-ribosyl)imidazole-4-carboxamide = 5-formamido-1-(5-phospho-D-ribosyl)imidazole-4-carboxamide + (6S)-5,6,7,8-tetrahydrofolate [RHEA:22192]
  IMP + H2O = 5-formamido-1-(5-phospho-D-ribosyl)imidazole-4-carboxamide [RHEA:18445]
  Evidence for the pathway: by sequence model

Pathway: IMP biosynthesis via de novo pathway (purine metabolism) in Caldicellulosiruptor bescii (strain ATCC BAA-1888 / DSM 6725 / KCTC 15123 / Z-1320) (Anaerocellum thermophilum).
